L-arginine degradation VIII (arginine oxidase pathway) (MetaCyc pathway)

4 reactions in ModelSEED biochemistry, ordered through shared intermediates.

1. H2O + O2 + L-Arginine <=> NH3 + H2O2 + 2-Oxoarginine
  ARG-OXIDATION-RXN.c, rxn00398; EC 1.4.3.-, 1.4.3.2
2. H+ + 2-Oxo-5-guanidinopentanoate => CO2 + 4-Guanidinobutanal
  2-oxo-5-Guanidinopentanoate carboxy-lyase, rxn02274; EC 4.1.1.-, 4.1.1.75
3. H2O + NAD + 4-Guanidinobutanal => NADH + 2 H+ + 4-Guanidinobutanoate
  4-Guanidinobutanal:NAD+ 1-oxidoreductase, rxn02273; EC 1.2.1.54; dG'0 -8.2 +/- 0.4 kcal/mol (eQuilibrator)
4. H2O + 4-Guanidinobutanoate => Urea + GABA
  4-Guanidinobutanoate amidinohydrolase, rxn01462; EC 3.5.3.7

Classes: L-arginine Degradation; Proteinogenic Amino Acid Degradation; Amino Acid Degradation; Degradation/Utilization/Assimilation